Pathway figure: Interplay between cAMP and calcium intracellular signaling systems, with hypothetical signaling mechanisms and therapeutic targets in RP
Paper: Cyclic nucleotide signaling as a drug target in retinitis pigmentosa. Katri Vainionpää, et al. FEBS Lett. 2025 Jul 09;599(18). PMC12457703, F2

Caption: Interplay between cAMP and calcium intracellular signaling systems, with hypothetical signaling mechanisms and therapeutic targets in RP. From left to right, top to bottom: Formation of cyclic adenosine monophosphate (cAMP) occurs when adenylate cyclase (ADCY) is activated by a stimulatory G‐protein (Gs) that has dissociated from an agonist‐induced G protein‐coupled receptor (GPCR) [66]. ADCY catalyzes the formation of cAMP from adenosine triphosphate (ATP), and this can be inhibited with the activation of a GPCR coupled with an inhibitory G‐protein (Gi). This inhibitory effect may be diminished in RP, for instance due to mass loss of dopamine D4 receptors following rod degeneration [67], leaving the catecholaminergic GPCR system disbalanced. The fate of synthesized cAMP is multifactorial. It can (1) be inactivated through hydrolysis to AMP by phosphodiesterase(s) (PDE); (2) open cyclic nucleotide‐gated (CNG) ion channels to increase intracellular calcium (Ca2+) concentration, which in turn can modulate PDE activity in addition to altering a multitude of cellular functions; (3) activate phosphokinase A (PKA), which is often regarded as the main effector phosphorylating several target proteins [such as cAMP response element‐binding protein (CREB) and transcription factor nuclear factor kappa‐light‐chain‐enhancer of activated B cells (NF‐κB)] to relay signaling; (4) activate exchange protein activated by cAMP (EPAC), which is mainly regarded as a guanine nucleotide exchange factor for GTPase Rap and can activate phospholipase C (PLC; particularly the epsilon subtype) [66]. PLC can also be directly activated by GPCRs with a modulatory G‐protein (Gq) coupling, and this activation leads to the degradation of phosphatidylinositol 4,5‐bisphosphate (PIP2) to diacylglycerol (DAG), further activating protein kinase C (PKC) and 1,4,5‐trisphosphate (IP3), which ultimately induces Ca2+ release from storages. Ca2+ pairing with calmodulin (CaM) drives the activation of Ca2+/CaM‐sensitive ADCY subtypes (such as ADCY1) to enhance cAMP generation, which in turn can increase Ca2+ influx via CNG channels. This together with the complex influence of Ca2+ on PDE activity creates a feedback loop between the cAMP and Ca2+ systems. Ca2+/CaM‐complex can additionally activate Ca2+/calmodulin‐dependent protein kinases (CAMKs), which have their own specific effects, including the activation of calpains and apoptosis‐inducing factor (AIF) [25, 66]. The possible cAMP overactivation together with dysregulated Ca2+ (and cGMP) system could disrupt the homeostatic downstream signaling in for instance the phosphoinositide 3‐kinase/protein kinase B/endothelial nitric oxide synthase (PI3K/AKT/eNOS) and mitogen‐activated protein kinase (Ras/Raf/MEK/ERK) pathways [66, 68]. These disruptions could exacerbate retinal degeneration in RP through different mechanisms and could be combated with drugs inhibiting cAMP/Ca2+ signaling. Created in BioRender. Leinonen, H. (2025) https://BioRender.com/z99r339
